MNXR194170: reaction in the MetaNetX namespace

Reaction: a sphingoid 1-phosphate + H2O = a sphingoid base + phosphate
Not balanced or not checked.

The same reaction in each source database:
- Rhea 63952: a sphingoid 1-phosphate + H2O = a sphingoid base + phosphate
